# serine protease 56
KEGG ortholog K23440
Symbol: PRSS56
EC: 3.4.21.-

Diseases
- Microphthalmia (H01027)

Functional classification
- KEGG Orthology (KO) > Brite Hierarchies > Protein families: metabolism > Peptidases and inhibitors
- Peptidases and inhibitors > Serine peptidases > Family S1: chymotrypsin family

Genes in model organisms
- Homo sapiens (human): PRSS56
- Mus musculus (house mouse): Prss56
- Rattus norvegicus (rat): Prss56
- Danio rerio (zebrafish): prss56

References
- Gal A et al. Autosomal-recessive posterior microphthalmos is caused by mutations in PRSS56, a gene encoding a trypsin-like serine protease. Am J Hum Genet 88:382-90 (2011) doi:10.1016/j.ajhg.2011.02.006
